L-tryptophan degradation IV (via indole-3-lactate)

3 reactions in ModelSEED biochemistry, ordered through shared intermediates.

1. L-Tryptophan:2-oxoglutarate aminotransferase (rxn00483): 2-Oxoglutarate + L-Tryptophan <=> L-Glutamate + Indolepyruvate. EC 2.6.1.27
2. Indolelactate:NAD+ oxidoreductase (rxn01447): NAD + Indolelactate <=> NADH + H+ + Indolepyruvate. EC 1.1.1.110; dG'0 -4.0 +/- 0.0 kcal/mol (openTECR)
3. unnamed reaction (rxn44003): NAD + (R)-3-(indol-3-yl)lactate <=> NADH + H+ + Indolepyruvate. dG'0 -4.0 +/- 0.0 kcal/mol (openTECR)

Classes: L-tryptophan Degradation; Proteinogenic Amino Acid Degradation; Amino Acid Degradation; Degradation/Utilization/Assimilation

Contained in: L-tryptophan degradation XIII (Stickland reaction)